Text mining of the figure suggests these Homo sapiens genes: HMGB1, TLR4, CXCR4

Caption: Schematic representation of SA’s mechanisms of suppression of HMGB1’s proinflammatory activities. Extracellular HMGB1 is recognized by two different receptors, CXCR4 and TLR4 (). The fully reduced HMGB1 induces CXCR4-mediated cell migration. SA inhibits cell migration induced by HMGB1. The disulfide HMGB1 induces TLR4-mediated activation of the NF-κB signaling pathway (,), resulting in transcriptional activation of genes coding for COX-2 (PTGS2) and proinflammatory cytokines (IL6 and TNF ). SA suppresses disulfide HMGB1-induced PTGS2, IL6 and TNF expression.
Paper: Aspirin’s Active Metabolite Salicylic Acid Targets High Mobility Group Box 1 to Modulate Inflammatory Responses. Hyong Woo Choi, et al. Mol Med. 2015;21(1):526-535. PMC4607614, F6
Pathway figure: Schematic representation of SA’s mechanisms of suppression of HMGB1’s proinflammatory activities
